Pathway figure: Proposed model of arachidonoyl-CoA shunting in LPCAT3-deficient mice
Paper: Fatty acid remodeling by LPCAT3 enriches arachidonate in phospholipid membranes and regulates triglyceride transport. Tomomi Hashidate-Yoshida, et al. eLife. 2015;4:e06328. PMC4436788, F12
Automatic matches of the figure's words to Homo sapiens gene names (unchecked): LPCAT3, LPA, PC, TG
Automatic matches of the figure's words to Mus musculus gene names (unchecked): Lpcat3, pc, Tg

Caption: During de novo synthesis, TG and PC share the same precursor, diacylglycerol (DG). Therefore, the fatty acid profile of neutral lipids is suggestive of incorporation during de novo synthesis of both TG and phospholipids, assuming that TG has a negligible degree of acyl-chain remodeling. Based on the enzymatic assays and the fatty acid profiles of phospholipids and neutral lipids, we propose the following explanation for the results. (A) In wild type mice, arachidonoyl-CoA is largely utilized by LPCAT3 to be incorporated into phospholipids. (B) In LPCAT3-deficient mice, an excess of arachidonoyl-CoA occurs, which is utilized by LPAATs for de novo synthesis of both phospholipids and triglycerides, either directly or after being metabolized into C22 and C24 n-6 PUFAs (). This pathway is less utilized in wild type mice. The monoacylglycerol acyltransferase pathway of TG synthesis is ignored in this figure, since differences in TG profiles should originate from those synthesized by the embryo and not those provided by the mother bloodstream. G3P: glycerol 3-phosphate; LPA: lysophosphatidic acid; PA: phosphatidic acid.DOI: http://dx.doi.org/10.7554/eLife.06328.031
